Unassigned in Shewanella oneidensis MR-1
Subsystem of OptFlux repository model iSO783, a genome-scale metabolic model of Shewanella oneidensis MR-1. It holds 9 reactions and 11 genes.

1. N acetylmuramoyl L alanine amidase, EC 3.5.1.28
   N Acetyl D muramoyl L alanine + H2O -> N Acetyl D muramoate + L Alanine  (cytosol)
   Genes: SO0600

2. catalase, EC 1.11.1.6
   2 Hydrogen peroxide -> 2 H2O + O2  (cytosol)
   Genes: SO1070 or SO0725 or SO4405

3. Coniferyl aldehyde dehydrogenase, EC 1.2.1.68
   Coniferaldehyde + H2O + NAD+ -> Ferulate + 2 H + Nicotinamide adenine dinucleotide reduced  (cytosol)
   Genes: SO3683

4. carbonate dehydratase HCO3 equilibration reaction, EC 4.2.1.1
   CO2 + H2O <-> H + Bicarbonate  (cytosol)
   Genes: SO2474

5. 3 phytase extracellular, EC 3.1.3.8
   H2O + myo Inositol hexakisphosphate -> 1D myo inositol 1 3 4 5 6 pentakisphosphate + Phosphate  (extra_organism)
   Genes: SO2524

6. inorganic diphosphatase, EC 3.6.1.1
   H2O + Diphosphate -> H + 2 Phosphate  (cytosol)
   Genes: SO4190

7. Selenophosphate synthase, EC 2.7.9.3
   ATP + H2O + Selenide HSe -> AMP + Phosphate + Selenophosphate  (cytosol)
   Genes: SO0196

8. superoxide dismutase, EC 1.15.1.1
   2 H + 2 Superoxide -> Hydrogen peroxide + O2  (cytosol)
   Genes: SO2881

9. thiosulfate sulfurtransferase, EC 2.8.1.1
   cyanide HCN + Thiosulfate -> H + Sulfite + Thiocyanate CNS  (cytosol)
   Genes: SO4672

Genes: SO0600, SO1070, SO0725, SO4405, SO3683, SO2474, SO2524, SO4190, SO0196, SO2881, SO4672